Kinetic measurements of one enzymatic reaction
Enterococcus hirae: enzyme, EHR_12560 (I6TD45). Source: Accumulation of neutral amino acids by Streptococcus faecalis. Energy coupling by a proton-motive force (PMID 4129287).
  forward direction; pH 7, 25 °C; Km(Alanine) 5e-05 M, Vmax 3.333e-07 mol s^-1 g^-1

Reaction: H+ + Alanine <-> H+ + Alanine (SABIO-RK)